EC 2.7.4.3: adenylate kinase (BRENDA) (part 6 of 7)

Pannicke, U.; Hoenig, M.; Hess, I.; Friesen, C.; Holzmann, K.; Rump, E.M.; Barth, T.F.; Rojewski, M.T.; Schulz, A.; Boehm, T.; Friedrich, W.; Schwarz, K. Reticular dysgenesis (aleukocytosis) is caused by mutations in the gene encoding mitochondrial adenylate kinase 2 (2009), Nat. Genet., 41, 101-105.
Organisms: Danio rerio, Homo sapiens
Protein: ak2 (Q1L8L9) [Danio rerio]
Substrates and products: ATP + AMP -> ADP + ADP [Homo sapiens, Danio rerio]
Function: malfunction (reticular dysgenesis (aleukocytosis) is caused by mutations in the gene encoding mitochondrial adenylate kinase 2) [Homo sapiens]
Localisation: mitochondrion [Homo sapiens, Danio rerio]
Source tissue: bone marrow mononuclear cell [Homo sapiens]; lymph node [Homo sapiens]; peripheral blood cell [Homo sapiens]; spleen [Homo sapiens]
Variants: C40V (the mutation is associated with reticular dysgenesis) [Homo sapiens]; M1V (the mutation is associated with reticular dysgenesis) [Homo sapiens]; S231D (the mutation is associated with reticular dysgenesis) [Homo sapiens]; Y152T (the mutation is associated with reticular dysgenesis) [Homo sapiens]
Molecular weight: 22000 Da (adenylate kinase 1, SDS-PAGE) [Homo sapiens]; 26000 Da (adenylate kinase 2, SDS-PAGE) [Homo sapiens]
Names used: adenylate kinase 1 (isoform) [Homo sapiens]; adenylate kinase 2 (isoform) [Homo sapiens, Danio rerio]; AK1 (isoform) [Homo sapiens]; AK2 (isoform) [Homo sapiens, Danio rerio]

Lagresle-Peyrou, C.; Six, E.M.; Picard, C.; Rieux-Laucat, F.; Michel, V.; Ditadi, A.; Demerens-de Chappedelaine, C.; Morillon, E.; Valensi, F.; Simon-Stoos, K.L.; Mullikin, J.C.; Noroski, L.M.; Besse, C.; Wulffraat, N.M.; Ferster, A.; Abecasis, M.M.; Calvo, F.; Petit, C.; Candotti, F.; Abel, L.; Fis, F.i.s.c. Human adenylate kinase 2 deficiency causes a profound hematopoietic defect associated with sensorineural deafness (2009), Nat. Genet., 41, 106-111.
Organisms: Homo sapiens
Natural substrates and products: ATP + AMP -> ADP + ADP
Function: malfunction (adenylate kinase 2 deficiency causes a profound hematopoietic defect associated with sensorineural deafness)
Source tissue: fibroblast; inner ear (adenylate kinase 2 is specifically expressed in the stria vascularis region of the inner ear)
Variants: D165G (the mutation is associated with reticular dysgenesis); E9X (the mutation is associated with reticular dysgenesis); K233X (the mutation is associated with reticular dysgenesis); L183X (the mutation is associated with reticular dysgenesis); R103W (the mutation is associated with reticular dysgenesis); R186C (the mutation is associated with reticular dysgenesis)
Molecular weight: 25000 Da (SDS-PAGE)
Names used: adenylate kinase 2 (isoform); AK2 (isoform)

Schrank, T.P.; Bolen, D.W.; Hilser, V.J. Rational modulation of conformational fluctuations in adenylate kinase reveals a local unfolding mechanism for allostery and functional adaptation in proteins (2009), Proc. Natl. Acad. Sci. USA, 106, 16984-16989.
Organisms: Escherichia coli
Protein: adk (P69441)
Natural substrates and products: ATP + AMP <=> ADP + ADP
Crystal structure: sitting drop vapor diffusion method, using 3% (w/v) PEG 2K with 1.8-2.3 M ammonium sulfate, pH 7.0-7.3

Davlieva, M.; Shamoo, Y. Crystal structure of a trimeric archaeal adenylate kinase from the mesophile Methanococcus maripaludis with an unusually broad functional range and thermal stability (2010), Proteins, 78, 357-364.
Organisms: Methanococcus maripaludis
Protein: adkA (Q6LYG0) (strain ATCC 43000D)
Substrates and products: ATP + AMP -> ADP + ADP
KM: 0.00537 mM for ATP (at 30°C, in 25 mM phosphate buffer (pH 7.2), 5 mM MgCl2); 0.00959 mM for AMP (at 30°C, in 25 mM phosphate buffer (pH 7.2), 5 mM MgCl2); 0.01659 mM for ATP (at 40°C, in 25 mM phosphate buffer (pH 7.2), 5 mM MgCl2); 0.0372 mM for AMP (at 40°C, in 25 mM phosphate buffer (pH 7.2), 5 mM MgCl2); 0.05547 mM for AMP (at 60°C, in 25 mM phosphate buffer (pH 7.2), 5 mM MgCl2); 0.07389 mM for AMP (at 50°C, in 25 mM phosphate buffer (pH 7.2), 5 mM MgCl2); 0.09471 mM for ATP (at 50°C, in 25 mM phosphate buffer (pH 7.2), 5 mM MgCl2); 0.1349 mM for ATP (at 60°C, in 25 mM phosphate buffer (pH 7.2), 5 mM MgCl2)
Subunits: trimer (x-ray crystallography)
Temperature range: 30-60 °C (excellent activity over a broad temperature range of 30-60°C)
Thermal stability: 74 °C (the melting temperature is at 74°C)
Crystal structure: sitting drop vapor diffusion method, using in 3.4 M ammonium chloride, 0.1 M sodium acetate (pH 4.7), and 3% ethylene glycol (v/v), at 22°C
Cloning: expressed in Escherichia coli Rosetta cells
Purification: HiTrap Q-XL Sepharose column chromatography, Affi-Gel blue resin colum chromatography, and Superdex-200 gel filtration

Kath, T.; Schmid, R.; Schaefer, G. Identification, cloning, and expression of the gene for adenylate kinase from the thermoacidophilic archaebacterium Sulfolobus acidocaldarius (1993), Arch. Biochem. Biophys., 307, 405-410.
Organisms: Sulfolobus acidocaldarius
Protein: adkA (P35028)
Subunits: x * 21000, SDS-PAGE; x * 21110, calculated from sequence
Molecular weight: 21000 Da (x * 21000, SDS-PAGE); 21110 Da (x * 21110, calculated from sequence)
Cloning: expression in Escherichia coli

Strupat, K.; Sagi, D.M.; Bönisch, H.; Schäfer, G.; Peter-Katalinic, J. Oligomerization and substrate binding studies of the adenylate kinase from Sulfolobus acidocaldarius by matrix-assisted laser desorption/ionization mass spectrometry (2000), Analyst, 125, 563-567.
Organisms: Sulfolobus acidocaldarius, Sulfolobus acidocaldarius DSM 639
Protein: adkA (P35028) [Sulfolobus acidocaldarius, Sulfolobus acidocaldarius DSM 639]
Substrates and products: ATP + AMP <=> 2 ADP [Sulfolobus acidocaldarius, Sulfolobus acidocaldarius DSM 639]
Cofactors: ADP (the adenylate kinase protein preparation contains non-covalently bound ADP) [Sulfolobus acidocaldarius]
Subunits: investigation of the oligomerization behaviour of the recombinant enzyme. The preferred native form of the adenylate kinase is a homotrimer, whose existence is detected by a specific MALDI-MS strategy, correlating with the published results on adenylate oligomerization using X-ray structure analysis [Sulfolobus acidocaldarius]
Cloning: overexpression in Escherichia coli [Sulfolobus acidocaldarius]

Chen, R.; Liu, C.; Zheng, W.; Wang, J.; Zhao, X.; Shao, H. Adenylate kinase 2 (AK2) promotes cell proliferation in insect development (2012), BMC Mol. Biol., 13, 31.
Organisms: Helicoverpa armigera
Substrates and products: ATP + AMP <=> 2 ADP; GTP + AMP <=> GDP + ADP
Metals and ions: Mg2+ (required)
Function: malfunction (adenylate kinase 2 knockdown in larvae by RNA interference causes larval growth defects, including body weight decrease and development delay. Adenylate kinase 2 knockdown in larvae also decreases the number of circulating hemocytes); physiological function (adenylate kinase 2 regulates cell growth, viability, and proliferation in insect growth and development)
Localisation: mitochondrion
Source tissue: adipose tissue; epidermal cell; epidermis; HaEpi cell; hemocyte; larva; midgut
Subunits: x * 27000, calculated from amino acid sequence; x * 33000, His-tagged enzyme, SDS-PAGE
Molecular weight: 27000 Da (x * 27000, calculated from amino acid sequence); 33000 Da (x * 33000, His-tagged enzyme, SDS-PAGE)
pI: 8.9 (calculated from amino acid sequence)
Cloning: expressed in Escherichia coli
Names used: adenylate kinase 2; AK2

Ma, J.; Rahlfs, S.; Jortzik, E.; Schirmer, R.H.; Przyborski, J.M.; Becker, K. Subcellular localization of adenylate kinases in Plasmodium falciparum (2012), FEBS Lett., 586, 3037-3043.
Organisms: Plasmodium falciparum
Substrates and products: ATP + AMP <=> 2 ADP
Specific activity: adenylate kinase-like protein 1 is able to catalyze the conversion of ATP and AMP in vitro with a specific activity of about 3 milliunits/mg
Localisation: cytosol (isoform AK1 and adenylate kinase-like protein 1); membrane (N-myristoylation is required to target isoform AK2 to the parasitophorous vacuole membrane)
Subunits: x * 25000, adenylate kinase-like protein 1, SDS-PAGE
Molecular weight: 25000 Da (x * 25000, adenylate kinase-like protein 1, SDS-PAGE)
Cloning: adenylate kinase-like proteins 1 and 2 are expressed in Escherichia coli KRX cells
Purification: Ni-NTA column chromatography and Superdex 200 gel filtration
Names used: adenylate kinase-like protein 1 (AKLP1); AK1 (isoform); AK2 (isoform)

Amiri, M.; Conserva, F.; Panayiotou, C.; Karlsson, A.; Solaroli, N. The human adenylate kinase 9 is a nucleoside mono- and diphosphate kinase (2013), Int. J. Biochem. Cell Biol., 45, 925-931.
Organisms: Homo sapiens
Substrates and products: ATP + AMP -> ADP + ADP; the enzyme catalyzes the phosphorylation of AMP (highest affinity), dAMP, CMP and dCMP with ATP as phosphate donor, while only AMP and CMP are phosphorylated when GTP is the phosphate donor. With ATP or GTP as phosphate donor it was possible to detect the production of ATP, CTP, GTP, UTP, dATP, dCTP, dGTP and TTP as enzymatic products from the corresponding diphosphate substrates
KM: 0.048 mM for AMP (in 50 mM Tris-HCl pH 7.6, 5 mM MgCl2, at 37°C)
Source tissue: brain (moderate expression); lymph node (moderate expression); mammary gland (high expression level); pharynx (moderate expression); pituitary gland (high expression level); spleen (moderate expression); testis (high expression level); thymus (high expression level); trachea (high expression level); uterus (moderate expression)
Subunits: x * 48500, calculated from amino acid sequence
Molecular weight: 48500 Da (x * 48500, calculated from amino acid sequence)
pI: 4.9 (calculated from amino acid sequence)
Cloning: expressed in Escherichia coli BL21(DE3) cells
Names used: adenylate kinase 9; AK9

Burkart, A.; Shi, X.; Chouinard, M.; Corvera, S. Adenylate kinase 2 links mitochondrial energy metabolism to the induction of the unfolded protein response (2011), J. Biol. Chem., 286, 4081-4089.
Organisms: Mus musculus
Substrates and products: ATP + AMP -> 2 ADP
Function: malfunction (depletion of adenylate kinase 2 (AK2) by RNAi impairs adiponectin secretion in 3T3-L1 adipocytes, immunoglobulin M secretion in BCL1 cells, and the induction of the unfolded protein response during differentiation of both cell types. Depletion of AK2 results in changes in adipocyte energy homeostasis, but these effects do not detectably impair key adipocyte properties such as mitochondrial biogenesis and triglyceride storage); metabolism (adenylate kinase 2 links mitochondrial energy metabolism to the induction of the unfolded protein response)
Expression: up-regulated (adenylate kinase 2 is markedly induced during adipocyte and B cell differentiation)
Localisation: mitochondrion
Source tissue: 3T3-L1 cell
Names used: adenylate kinase 2; AK2

Mukhopadhyay, A.; Kladova, A.V.; Bursakov, S.A.; Gavel, O.Y.; Calvete, J.J.; Shnyrov, V.L.; Moura, I.; Moura, J.J.; Romao, M.J.; Trincao, J. Crystal structure of the zinc-, cobalt-, and iron-containing adenylate kinase from Desulfovibrio gigas: a novel metal-containing adenylate kinase from Gram-negative bacteria (2011), J. Biol. Inorg. Chem., 16, 51-61.
Organisms: Megalodesulfovibrio gigas
Protein: ak (C7U112)
Substrates and products: ATP + AMP -> 2 ADP
Metals and ions: Co2+ (adenylate kinase contains a bivalent metal ion (zinc, cobalt, or iron)); Fe2+ (adenylate kinase contains a bivalent metal ion (zinc, cobalt, or iron)); Zn2+ (adenylate kinase contains a bivalent metal ion (zinc, cobalt, or iron))
Subunits: dimer (cobalt-bound enzyme, X-ray crystallography); monomer (iron- or zinc-bound enzyme, X-ray crystallography)
Crystal structure: adenylate kinase bound to Zn2+, Co2+ or Fe2+, hanging drop vapor diffusion method, using 0.2 M sodium/potassium tartrate, 0.1 M 2-(N-morpholino)ethanesulfonic acid (pH 6.5), and 20% (w/v) PEG 200 or PEG 800
Cloning: the cobalt- or iron-bound enzyme is expressed in Escherichia coli BL21(DE3) cells
Purification: Blue Sepharose column chromatography and Superdex 75 gel filtration
Names used: ATP:AMP phosphotransferase

Adkar, B.V.; Jana, B.; Bagchi, B. Role of water in the enzymatic catalysis: study of ATP + AMP -> 2ADP conversion by adenylate kinase (2011), J. Phys. Chem. A, 115, 3691-3697.
Organisms: Escherichia coli
Protein: adk (P69441)
Substrates and products: ATP + AMP -> ADP + ADP
Names used: ADK

Marques, I.d.e..A.; Romanello, L.; DeMarco, R.; Pereira, H.D. Structural and kinetic studies of Schistosoma mansoni adenylate kinases (2012), Mol. Biochem. Parasitol., 185, 157-160.
Organisms: Schistosoma mansoni
Substrates and products: ATP + AMP <=> ADP + ADP
KM: 0.013 mM for ATP (isoform ADK2, in 20 mM Tris-HCl (pH 7.4), 150 mM NaCl and 5 mM 2-mercaptoethanol, temperature not specified in the publication); 0.037 mM for AMP (isoform ADK2, in 20 mM Tris-HCl (pH 7.4), 150 mM NaCl and 5 mM 2-mercaptoethanol, temperature not specified in the publication); 0.244 mM for AMP (isoform ADK1, in 20 mM Tris-HCl (pH 7.4), 150 mM NaCl and 5 mM 2-mercaptoethanol, temperature not specified in the publication); 0.272 mM for ATP (isoform ADK1, in 20 mM Tris-HCl (pH 7.4), 150 mM NaCl and 5 mM 2-mercaptoethanol, temperature not specified in the publication)
kcat: 5 s-1 for ATP (isoform ADK2, in 20 mM Tris-HCl (pH 7.4), 150 mM NaCl and 5 mM 2-mercaptoethanol, temperature not specified in the publication); 8.3 s-1 for AMP (isoform ADK2, in 20 mM Tris-HCl (pH 7.4), 150 mM NaCl and 5 mM 2-mercaptoethanol, temperature not specified in the publication); 25 s-1 for ATP (isoform ADK1, in 20 mM Tris-HCl (pH 7.4), 150 mM NaCl and 5 mM 2-mercaptoethanol, temperature not specified in the publication); 50 s-1 for AMP (isoform ADK1, in 20 mM Tris-HCl (pH 7.4), 150 mM NaCl and 5 mM 2-mercaptoethanol, temperature not specified in the publication)
kcat/KM: 2600 mM-1 s-1 for ATP (isoform ADK2, in 20 mM Tris-HCl (pH 7.4), 150 mM NaCl and 5 mM 2-mercaptoethanol, temperature not specified in the publication); 4500 mM-1 s-1 for AMP (isoform ADK2, in 20 mM Tris-HCl (pH 7.4), 150 mM NaCl and 5 mM 2-mercaptoethanol, temperature not specified in the publication); 4900 mM-1 s-1 for AMP (isoform ADK1, in 20 mM Tris-HCl (pH 7.4), 150 mM NaCl and 5 mM 2-mercaptoethanol, temperature not specified in the publication); 11000 mM-1 s-1 for ATP (isoform ADK1, in 20 mM Tris-HCl (pH 7.4), 150 mM NaCl and 5 mM 2-mercaptoethanol, temperature not specified in the publication)
Localisation: cytosol
Subunits: monomer (1 * 22300, isoform ADK1, calculated from amino acid sequence); monomer (1 * 27200, isoform ADK2, calculated from amino acid sequence)
Molecular weight: 22300 Da (1 * 22300, isoform ADK1, calculated from amino acid sequence); 27200 Da (1 * 27200, isoform ADK2, calculated from amino acid sequence)
Crystal structure: apo isoform ADK1, hanging drop vapor diffusion method, using 100 mM Tris-HCl (pH 8.5) and 2.4 M dibasic ammonium phosphate
Cloning: expressed in Escherichia coli BL21(DE3) cells
Purification: nickel affinity column chromatography and Superdex 200 gel filtration
Names used: ADK; ADK1 (isoform); ADK2 (isoform)

Liang, P.; Zhang, F.; Chen, W.; Hu, X.; Huang, Y.; Li, S.; Ren, M.; He, L.; Li, R.; Li, X.; Xu, J.; Wu, Z.; Lu, G.; Yu, X. Identification and biochemical characterization of adenylate kinase 1 from Clonorchis sinensis (2013), Parasitol. Res., 112, 1719-1727.
Organisms: Clonorchis sinensis
Protein: Q8MVS0
Substrates and products: ADP + ADP <=> ATP + AMP; ATP + AMP <=> ADP + ADP
Metals and ions: Ca2+ (the enzyme is slightly activated by Ca2+ (85% relative activity at 5 mM)); K+ (the enzyme is highly activated by K+, the optimal concentration is 10 mM); Li+ (the enzyme is slightly activated by Li+ +(65.87% relative activity at 10 mM)); Mg2+ (the enzyme activity is highly dependent on Mg2+, and the optimal concentration of Mg2+ is 2 mM); the enzyme is not activated by Mn2+; NH4+ (the enzyme is highly activated by NH4+ (93.6% relative activity at 5 mM))
KM: 2.2 mM for ADP (in 100 mM TrisHCl (pH 7.5), 20 mM glucose, 5 mM MgCl2, 10 mM KCl, 2 mM dithiothreitol, at 37°C)
Expression: up-regulated (the expression level of ADK1 at the stage of excysted metacercaria is higher than those of adult worm (18.8fold), metacercariae (1.5fold) and eggs (5.6fold))
Source tissue: adult; egg; metacercaria
Subunits: x * 26700, His12-tagged enzyme ADK1, estimated from SDS-PAGE
Molecular weight: 26700 Da (x * 26700, His12-tagged enzyme ADK1, estimated from SDS-PAGE)
pH optimum: 7.5-8
Temperature optimum: 37 °C
Cloning: expressed in Escherichia coli BL21(DE3) cells
Purification: His Bind column chromatography
Names used: adenylate kinase 1; ADK1

Feng, X.; Yang, R.; Zheng, X.; Zhang, F. Identification of a novel nuclear-localized adenylate kinase 6 from Arabidopsis thaliana as an essential stem growth factor (2012), Plant Physiol. Biochem., 61, 180-186.
Organisms: Arabidopsis thaliana
Substrates and products: ATP + AMP -> ADP + ADP (ATP is the preferred phosphate donor and AMP is the best phosphate acceptor)
Metals and ions: Mg2+ (required for activity)
Function: malfunction (the absence of denylate kinase 6 reduces stem elongation but does not delay development); physiological function (adenylate kinase 6 is an essential stem growth factor in Arabidopsis)
Localisation: nucleus
Subunits: x * 22600, calculated from amino acid sequence; x * 27000-28000, SDS-PAGE
Molecular weight: 22600 Da (x * 22600, calculated from amino acid sequence)
Cloning: expressed in Escherichia coli BL21(DE3) cells
Purification: Ni-affinity column chromatography and Superdex-75 gel filtration
Names used: adenylate kinase 6; AK6

Daily, M.D.; Phillips, G.N.; Cui, Q. Interconversion of functional motions between mesophilic and thermophilic adenylate kinases (2011), PLoS Comput. Biol., 7, e1002103.
Organisms: Aquifex aeolicus, Escherichia coli
Protein: adk (O66490) [Aquifex aeolicus]; adk (P69441) [Escherichia coli]

Camara, M.d.e..L.; Bouvier, L.A.; Canepa, G.E.; Miranda, M.R.; Pereira, C.A. Molecular and functional characterization of a Trypanosoma cruzi nuclear adenylate kinase isoform (2013), PLoS Negl. Trop. Dis., 7, e2044.
Organisms: Trypanosoma cruzi
Substrates and products: ATP + AMP <=> ADP + ADP
Function: physiological function (nuclear adenylate kinase isoform is involved in ribosome biogenesis by performing ribosomal 18S RNA processing by direct interaction with ribosomal protein TcRps14)
Localisation: cytoplasm; nucleolus (nucleolar localization is dependent on nutrient availability and active transcription and ribosome assembly and is lost upon oxidative stress); nucleus
Subunits: x * 25000, SDS-PAGE
Molecular weight: 25000 Da (x * 25000, SDS-PAGE)
Cloning: the His6-tagged enzyme is expressed in Escherichia coli BL21(DE3) cells
Purification: Ni-NTA bead chromatography, and glutathione Sepharose bead chromatography
Names used: ADK; ATP:AMP phosphotransferase

Armenta-Medina, D.; Perez-Rueda, E.; Segovia, L. Identification of functional motions in the adenylate kinase (ADK) protein family by computational hybrid approaches (2011), Proteins, 79, 1662-1671.
Organisms: Escherichia coli
Protein: adk (P69441)
Names used: ADK

Drakou, C.E.; Malekkou, A.; Hayes, J.M.; Lederer, C.W.; Leonidas, D.D.; Oikonomakos, N.G.; Lamond, A.I.; Santama, N.; Zographos, S.E. hCINAP is an atypical mammalian nuclear adenylate kinase with an ATPase motif: structural and functional studies (2012), Proteins, 80, 206-220.
Organisms: Homo sapiens
Protein: AK6 (Q9Y3D8)
Substrates and products: ATP + AMP <=> ADP + ADP; CINAP has previously been designated as an adenylate kinase AK6, but is very atypical as it exhibits unusually broad substrate specificity, structural features characteristic of ATPase/GTPase proteins (Walker motifs A and B) and also intrinsic ATPase activity
Metals and ions: Mg2+ (required)
Inhibitors (-): P1,P5-diadenosine 5'-pentaphosphate (adenylate kinase-specific inhibitor, potent inhibitor of CINAP)
Ki: 0.00002703 mM for P1,P5-diadenosine 5'-pentaphosphate (wild type enzyme CINAP, in 100 mM Tris-HCl, pH 7.5, 60 mM KCl, temperature not specified in the publication)
KM: 0.045 mM for ATP (wild type enzyme CINAP, in 100 mM Tris-HCl, pH 7.5, 60 mM KCl, temperature not specified in the publication); 0.093 mM for ATP (mutant enzyme CINAP H79G, in 100 mM Tris-HCl, pH 7.5, 60 mM KCl, temperature not specified in the publication)
kcat: 0.0037 s-1 for ATP (mutant enzyme CINAP H79G, in 100 mM Tris-HCl, pH 7.5, 60 mM KCl, temperature not specified in the publication); 0.0063 s-1 for ATP (wild type enzyme CINAP, in 100 mM Tris-HCl, pH 7.5, 60 mM KCl, temperature not specified in the publication)
kcat/KM: 39000 mM-1 s-1 for ATP (mutant enzyme CINAP H79G, in 100 mM Tris-HCl, pH 7.5, 60 mM KCl, temperature not specified in the publication); 140000 mM-1 s-1 for ATP (wild type enzyme CINAP, in 100 mM Tris-HCl, pH 7.5, 60 mM KCl, temperature not specified in the publication)
Specific activity: 0.011 µmol/min/mg (mutant enzyme CINAP H79G, in 100 mM Tris-HCl, pH 7.5, 60 mM KCl, temperature not specified in the publication); 0.018 µmol/min/mg (wild type enzyme CINAP, in 100 mM Tris-HCl, pH 7.5, 60 mM KCl, temperature not specified in the publication)
Source tissue: HeLa cell
Variants: H79G (the mutation affects both adenylate kinase (enzymatic efficiency (kcat/Km) is reduced by 72% relative to the wild type enzyme) and ATPase catalytic efficiency and induces homodimer formation)
Crystal structure: in complex with ADP, dADP, and Mg2+ADP-PO43-, hanging drop vapor diffusion method, using 0.1 M HEPES pH 7.5, 1.5 M Li2SO4, 0.2 M NaCl, 0.5 mM dithiothreitol, and 25 mM MgCl2
Cloning: expressed in Escherichia coli B834(DE3)pLysS cells
Purification: GSTrap 4B column chromatography and Superdex 75 gel filtration
Names used: AK6; CINAP; coilin interacting nuclear ATPase protein; phosphotransferase

Bönisch, H.; Backmann, J.; Kath, T.; Naumann, D.; Schäfer, G. Adenylate kinase from Sulfolobus acidocaldarius: expression in Escherichia coli and characterization by Fourier transform infrared spectroscopy (1996), Arch. Biochem. Biophys., 333, 75-84.
Organisms: Sulfolobus acidocaldarius, Sulfolobus acidocaldarius DSM 639
Protein: adkA (P35028) [Sulfolobus acidocaldarius, Sulfolobus acidocaldarius DSM 639]
Substrates and products: ATP + AMP -> 2 ADP [Sulfolobus acidocaldarius, Sulfolobus acidocaldarius DSM 639]
Temperature optimum: 90 °C (assay at) [Sulfolobus acidocaldarius]
Thermal stability: 80 °C (the enzyme exhibits long-term stability (10 h) up to 80°C) [Sulfolobus acidocaldarius]; 85 °C (thermal denaturation of the protein starts at approx 85°C due to irreversible protein aggregation) [Sulfolobus acidocaldarius]; 90 °C (Tm-value) [Sulfolobus acidocaldarius]
Cloning: overexpression in Escherichia coli [Sulfolobus acidocaldarius]
Names used: Saci_0573 (locus name) [Sulfolobus acidocaldarius]

Rusnak, P.; Haney, P.; Konisky, J. The adenylate kinases from a mesophilic and three thermophilic methanogenic members of the archaea (1995), J. Bacteriol., 177, 2977-2981.
Organisms: Methanocaldococcus jannaschii, Methanocaldococcus jannaschii DSM 2661, Methanococcus voltae, Methanothermococcus thermolithotrophicus, Methanotorris igneus
Protein: adkA (P43409) [Methanocaldococcus jannaschii, Methanocaldococcus jannaschii DSM 2661]; adkA (P43411) [Methanococcus voltae]; adkA (P43410) [Methanothermococcus thermolithotrophicus]; adkA (P43408) [Methanotorris igneus]
Substrates and products: ATP + AMP <=> 2 ADP [Methanothermococcus thermolithotrophicus, Methanococcus voltae, Methanotorris igneus, Methanocaldococcus jannaschii, Methanocaldococcus jannaschii DSM 2661]
Metals and ions: K+ (maximum stimulation at 100 mM) [Methanococcus voltae, Methanocaldococcus jannaschii]; K+ (maximum stimulation at 200 mM) [Methanotorris igneus]; K+ (maximum stimulation at 400 mM) [Methanothermococcus thermolithotrophicus]; Mg2+ (activity is Mg2+ dependent) [Methanococcus voltae]
Inhibitors (-): AMP (1 mM, complete inhibition of ADP-dependent ATP production) [Methanococcus voltae]; P1,P5-di(adenosine-5')pentaphosphate [Methanocaldococcus jannaschii, Methanothermococcus thermolithotrophicus, Methanotorris igneus]; P1,P5-di(adenosine-5')pentaphosphate (50% inhibition at 50 mM, whether assayed in the direction of ATP formation from ADP or of ATP conversion to ADP) [Methanococcus voltae]
Specific activity: 14 µmol/min/mg (substrate: ATP, pH and temperature not specified in the publication) [Methanococcus voltae]; 56 µmol/min/mg (substrate: ATP, pH and temperature not specified in the publication) [Methanotorris igneus]; 81 µmol/min/mg (substrate: ATP, pH and temperature not specified in the publication) [Methanothermococcus thermolithotrophicus]; 89 µmol/min/mg (substrate: ATP, pH and temperature not specified in the publication) [Methanocaldococcus jannaschii]
Localisation: cytosol [Methanothermococcus thermolithotrophicus, Methanococcus voltae, Methanotorris igneus, Methanocaldococcus jannaschii]
Subunits: x * 25000, SDS-PAGE [Methanococcus voltae]; x * 25000 (approximately), SDS-PAGE [Methanothermococcus thermolithotrophicus, Methanotorris igneus, Methanocaldococcus jannaschii]
Molecular weight: 25000 Da (x * 25000, SDS-PAGE) [Methanococcus voltae]; 25000 Da (x * 25000 (approximately), SDS-PAGE) [Methanothermococcus thermolithotrophicus, Methanotorris igneus, Methanocaldococcus jannaschii]
pH range: 6-10 (enzyme shows similar activity over a pH range from 6 to 10) [Methanococcus voltae]
Temperature optimum: 30 °C [Methanococcus voltae]; 70 °C [Methanothermococcus thermolithotrophicus, Methanotorris igneus]; 80-90 °C [Methanocaldococcus jannaschii]
Thermal stability: 40 °C (1 h, the enzyme maintains 77.5% residual activity compared with the enzyme stored on ice) [Methanococcus voltae]; 59 °C (1 h, the enzyme maintains 47% residual activity compared with the enzyme stored on ice) [Methanococcus voltae]; 68 °C (t1/2: 30 min) [Methanocaldococcus jannaschii]; 68 °C (t1/2: 4 min) [Methanococcus voltae]; 68 °C (t1/2: 25 min) [Methanothermococcus thermolithotrophicus]; 68 °C (t1/2: 43 min) [Methanotorris igneus]; 89 °C (t1/2: 1.5 min) [Methanococcus voltae]; 89 °C (t1/2: 17 min) [Methanotorris igneus]; 89 °C (t1/2: 6.0 min) [Methanothermococcus thermolithotrophicus, Methanocaldococcus jannaschii]
Stability: enzyme is fully active in air [Methanococcus voltae, Methanotorris igneus, Methanocaldococcus jannaschii]

Criswell, A.R., Bae, E.; Stec, B.; Konisky, J.; Phillips, G.N. Jr. Structures of thermophilic and mesophilic adenylate kinases from the genus Methanococcus (2003), J. Mol. Biol., 330, 1087-1099.
Organisms: Methanococcus voltae, Methanothermococcus thermolithotrophicus
Protein: adkA (P43411) [Methanococcus voltae]; adkA (P43410) [Methanothermococcus thermolithotrophicus]
Crystal structure: hanging-drop method [Methanothermococcus thermolithotrophicus, Methanococcus voltae]
Cloning: overexpression in Escherichia coli [Methanothermococcus thermolithotrophicus, Methanococcus voltae]

Wang, X.; Yuan, Y.; Teng, M.; Niu, L.; Gao, Y. Crystallization and preliminary X-ray diffraction analysis of MJ0458, an adenylate kinase from Methanocaldococcus jannaschii (2013), Acta Crystallogr. Sect. F, 69, 1272-1274.
Organisms: Methanocaldococcus jannaschii, Methanocaldococcus jannaschii DSM 2661
Protein: mfnE (Q57900) [Methanocaldococcus jannaschii, Methanocaldococcus jannaschii DSM 2661]
Crystal structure: hanging-drop vapour-diffusion method, X-ray diffraction data to 2.70 A resolution is collected, the crystal belong to space group P4(1)2(1)2 or P4(3)2(1)2. The unit-cell parameters were a = b = 76.18, c = 238.70 Å, alpha = beta = gamma = 90° [Methanocaldococcus jannaschii]
Cloning: expression in Escherichia coli [Methanocaldococcus jannaschii]
Names used: MJ0458 [Methanocaldococcus jannaschii]

Konisky, J.; Michels, P.C.; Clark, D.S. Pressure stabilization is not a general property of thermophilic enzymes: the adenylate kinases of Methanococcus voltae, Methanococcus maripaludis, Methanococcus thermolithotrophicus, and Methanococcus jannaschii (1995), Appl. Environ. Microbiol., 61, 2762-2764.
Organisms: Methanocaldococcus jannaschii, Methanococcus maripaludis, Methanococcus voltae, Methanothermococcus thermolithotrophicus
Protein: adkA (P43409) [Methanocaldococcus jannaschii]; adkA (P43411) [Methanococcus voltae]; adkA (P43410) [Methanothermococcus thermolithotrophicus]
Thermal stability: the application of 50 MPa pressure does not increase the thermostability [Methanococcus maripaludis, Methanothermococcus thermolithotrophicus, Methanococcus voltae, Methanocaldococcus jannaschii]; 68 °C (inclusion of 800 mM KCl sufficiently stabilizes the enzyme at 68°C to observe pressure destabilization under these conditions) [Methanococcus voltae]; 83 °C (inactivation of the enzyme in 100 mM KCl is too rapid at 83°C for an accurate assessment of the effects of pressure. In the presence of 800 mM KCl, it is clear that the imposition of 50-MPa pressure has a destabilizing influence) [Methanocaldococcus jannaschii]
Stability: the application of 50 MPa pressure does not increase the thermostability [Methanococcus maripaludis, Methanothermococcus thermolithotrophicus, Methanococcus voltae]; the application of 50 MPa pressure does not increase the thermostability. Imposition of 50-MPa pressure has a destabilizing influence [Methanocaldococcus jannaschii]

Haney, P.J.; Stees, M.; Konisky, J. Analysis of thermal stabilizing interactions in mesophilic and thermophilic adenylate kinases from the genus Methanococcus (1999), J. Biol. Chem., 274, 28453-28458.
Organisms: Methanocaldococcus jannaschii, Methanocaldococcus jannaschii DSM 2661, Methanococcus voltae, Methanothermococcus thermolithotrophicus, Methanotorris igneus
Protein: adkA (P43409) [Methanocaldococcus jannaschii, Methanocaldococcus jannaschii DSM 2661]; adkA (P43411) [Methanococcus voltae]
Substrates and products: ATP + AMP -> 2 ADP [Methanothermococcus thermolithotrophicus, Methanococcus voltae, Methanocaldococcus jannaschii, Methanotorris igneus, Methanocaldococcus jannaschii DSM 2661]
Temperature optimum: 37 °C (wild-type enzyme) [Methanococcus voltae]; 45 °C (mutant enzyme J36V) [Methanococcus voltae]; 53 °C (mutant enzyme V160J) [Methanococcus voltae]; 68 °C (wild-type enzyme) [Methanothermococcus thermolithotrophicus]; 72 °C (mutant enzyme V36J) [Methanocaldococcus jannaschii]; 75 °C (mutant enzyme J160V) [Methanocaldococcus jannaschii]; 80 °C (wild-type enzyme) [Methanotorris igneus]; 83 °C (wild-type enzyme) [Methanocaldococcus jannaschii]
Temperature range: 25-60 °C (25°C: about 85% of maximal activity, 60°C: about 60% of maximal activity, wilde-type enzyme) [Methanococcus voltae]; 60-90 °C (60°C: about 50% of amximal activity, 90°C: about 89% of maximal activity) [Methanocaldococcus jannaschii]
Thermal stability: 69 °C (Tm-value, wild-type enzyme) [Methanococcus voltae]; 73 °C (Tm-value, mutant enzyme J36V) [Methanococcus voltae]; 74 °C (Tm-value, mutant enzyme V160J) [Methanococcus voltae]; 86 °C (Tm-value, wild-type enzyme) [Methanothermococcus thermolithotrophicus]; 95 °C (tm-value is above 95°C) [Methanotorris igneus]; 96 °C (Tm-value, mutant enzyme V160J) [Methanocaldococcus jannaschii]; 98 °C (Tm-value, mutant enzyme J36V) [Methanocaldococcus jannaschii]; 103 °C (Tm-value, wild-type enzyme) [Methanocaldococcus jannaschii]
Cloning: overexpression in Escherichia coli [Methanothermococcus thermolithotrophicus, Methanotorris igneus]; overexpression in Escherichia coli, wild-type enzyme, mutant enzymes and chimeric enzymes [Methanocaldococcus jannaschii]; overexpression in Escherichia colii, wild-type enzyme, mutant enzymes and chimeric enzymes [Methanococcus voltae]

Randak, C.O.; Dong, Q.; Ver Heul, A.R.; Elcock, A.H.; Welsh, M.J. ATP and AMP mutually influence their interaction with the ATP-binding cassette (ABC) adenylate kinase cystic fibrosis transmembrane conductance regulator (CFTR) at separate binding sites (2013), J. Biol. Chem., 288, 27692-27701.
Organisms: Homo sapiens
Natural substrates and products: ATP + AMP <=> 2 ADP; the cystic fibrosis transmembrane conductance regulator (CFTR) has adenylate kinase activity as an ABC adenylate kinase. ATP enables CFTR photolabeling by 8-N3-AMP, and AMP increases 8-N3-ATP photolabeling at ATP-binding site 2. AMP interacts with CFTR in an ATP-dependent manner and alters ATP interaction with the adenylate kinase active center ATP-binding site. Two other ABC proteins, Rad50 and a structural maintenance of chromosome protein, also have adenylate kinase activity. All three ABC adenylate kinases bind and hydrolyze ATP in the absence of other nucleotides
Metals and ions: Mg2+ (required)
Inhibitors (-): P1,P4-di(adenosine-5') tetraphosphate (Ap4A); P1,P5-di(adenosine-5') pentaphosphate (Ap5A, interacts simultaneously with an AMP-binding site and ATP-binding site 2)
Function: ATP and AMP interact with separate binding sites but mutually influence their interaction with the ABC adenylate kinase CFTR. The active center of an adenylate kinase comprises separate ATP- and AMP-binding sites, and comprises ATP-binding site 2. Construction of a three-dimensional model of the CFTR NBD1-NBD2 heterodimer, molecular modelling with bound ATP molecules, overview
pH optimum: 7.5 (assay at)
Cloning: wild-type and mutant CFTR are transiently expressed in HeLa cell membranes a double vaccinia virus/T7 RNA polymerase system
Names used: ABC adenylate kinase